Curated chemical-gene interactions, Comparative Toxicogenomics Database
Organism: Homo sapiens

The compound results in increased phosphorylation of protein:
- MAPK1, MAPK3, MAPK8 (PMID 36126765)

The compound results in increased expression of protein:
- BAX, CCNB1 (PMID 36126765)

The compound results in increased activity of protein:
- CASP3, CASP9 (PMID 36126765)

The compound results in decreased expression of protein:
- BCL2 (PMID 36126765)

Interactions in context:
- the compound results in decreased expression of and results in increased phosphorylation of CDC25C protein (PMID 36126765)
- the compound results in decreased expression of and results in decreased phosphorylation of CDK1 protein (PMID 36126765)

Effects on cell and tissue processes:
- the compound results in increased apoptotic process, in HCT116 Cells (PMID 36126765)
- the compound results in increased apoptotic process, in Intestines, Cell Line, Tumor (PMID 36126765)
- the compound results in decreased cell population proliferation, in HCT116 Cells (PMID 36126765)
- the compound results in decreased cell population proliferation, in Intestines, Cell Line, Tumor (PMID 36126765)
- the compound results in decreased cellular metabolic process, in HCT116 Cells (PMID 36126765)
- the compound results in decreased cellular metabolic process, in Intestines, Cell Line, Tumor (PMID 36126765)
- [the compound affects mitotic cell cycle process] which results in increased G2/M transition of mitotic cell cycle, in HCT116 Cells (PMID 36126765)
- [the compound affects mitotic cell cycle process] which results in increased G2/M transition of mitotic cell cycle, in Intestines, Cell Line, Tumor (PMID 36126765)
- the compound affects mitotic cell cycle process, in HCT116 Cells (PMID 36126765)
- the compound affects mitotic cell cycle process, in Intestines, Cell Line, Tumor (PMID 36126765)

Compound: hainanolide (MeSH C020752)
